MNXR99475: Formate dehydrogenase

Reaction: NADH (MNXM10) + CO2 (MNXM13) = formate (MNXM39) + NAD(+) (MNXM8)
Mass and charge balanced.
Compounds:
- NADH (MNXM10; chebi:57945), C21H27N7O14P2, charge -2, SMILES NC(=O)C1=CN([C@@H]2O[C@H](COP(=O)([O-])OP(=O)([O-])OC[C@H]3O[C@@H](N4C=NC5=C4N=CN=C5N)[C@H](O)[C@@H]3O)[C@@H](O)[C@H]2O)C=CC1
- CO2 (MNXM13; chebi:16526), CO2, charge 0, SMILES O=C=O
- formate (MNXM39; chebi:15740), CHO2, charge -1, SMILES [H]C(=O)[O-]
- NAD(+) (MNXM8; chebi:57540), C21H26N7O14P2, charge -1, SMILES NC(=O)C1=CC=C[N+]([C@@H]2O[C@H](COP(=O)([O-])OP(=O)([O-])OC[C@H]3O[C@@H](N4C=NC5=C4N=CN=C5N)[C@H](O)[C@@H]3O)[C@@H](O)[C@H]2O)=C1
EC numbers: 1.17.1.9 (formate dehydrogenase); 1.2.1.2 (Transferred entry: 1.17.1.9)

The same reaction in each source database:
- BiGG FDH (Formate dehydrogenase): CO2 CO2 + Nicotinamide adenine dinucleotide - reduced = Formate + Nicotinamide adenine dinucleotide
- KEGG R00519 (formate:NAD+ oxidoreductase): Formate + NAD+ <=> H+ + CO2 + NADH
- MetaCyc 1.2.1.2-RXN: formate + NAD+ <=> CO2 + NADH
- Rhea 15985: formate + NAD(+) = CO2 + NADH
- SABIO-RK 939: NAD+ + Formate = NADH + H+ + CO2
- ModelSEED rxn00371 (Formate:NAD+ oxidoreductase; FDH I; FDH II; Formate dehydrogenase 1; N-FDH; NAD+ oxidoreductase; NAD-dependent formate dehydrogenase; NAD-formate dehydrogenase; NAD-linked formate dehydrogenase; R00519; formate benzyl-viologen oxidoreductase; formate dehydrogenase; formate dehydrogenase (FDH); formate dehydrogenase (NAD); formate hydrogenlyase; formate-NAD oxidoreductase; formate:NAD+ oxidoreductase; formic acid dehydrogenase; formic hydrogen-lyase; hydrogenlyase): NAD + Formate = NADH + CO2
- ModelSEED rxn31215 (formate dehydrogenase (FDH); FDH I; FDH II; Formate dehydrogenase 1; Formate:NAD+ oxidoreductase; N-FDH; NAD+ oxidoreductase; NAD-dependent formate dehydrogenase; NAD-formate dehydrogenase; NAD-linked formate dehydrogenase; R_R00519_x; formate benzyl-viologen oxidoreductase; formate dehydrogenase; formate dehydrogenase (NAD); formate hydrogenlyase; formate-NAD oxidoreductase; formate:NAD+ oxidoreductase; formic acid dehydrogenase; formic hydrogen-lyase; hydrogenlyase): NAD + Formate = NADH + CO2
- ModelSEED rxn33324 (NAD+ oxidoreductase; FDH I; FDH II; Formate dehydrogenase 1; Formate:NAD+ oxidoreductase; N-FDH; NAD-dependent formate dehydrogenase; NAD-formate dehydrogenase; NAD-linked formate dehydrogenase; formate benzyl-viologen oxidoreductase; formate dehydrogenase; formate dehydrogenase (FDH); formate dehydrogenase (NAD); formate hydrogenlyase; formate-NAD oxidoreductase; formate:NAD+ oxidoreductase; formic acid dehydrogenase; formic hydrogen-lyase; hydrogenlyase; rxn13_p): NAD + Formate = NADH + CO2
- ModelSEED rxn33328 (NAD+ oxidoreductase; FDH I; FDH II; Formate dehydrogenase 1; Formate:NAD+ oxidoreductase; N-FDH; NAD-dependent formate dehydrogenase; NAD-formate dehydrogenase; NAD-linked formate dehydrogenase; formate benzyl-viologen oxidoreductase; formate dehydrogenase; formate dehydrogenase (FDH); formate dehydrogenase (NAD); formate hydrogenlyase; formate-NAD oxidoreductase; formate:NAD+ oxidoreductase; formic acid dehydrogenase; formic hydrogen-lyase; hydrogenlyase; rxn13_m): NAD + Formate = NADH + CO2
- VMH FDH: Nicotinamide adenine dinucleotide + Formate => Nicotinamide adenine dinucleotide - reduced + Carbon dioxide
